BRAF (Homo sapiens): relations recorded in PhosphoSitePlus

BRAF changes the state of MAP2K1 [PMID 1330321, 7565670, 7565795, 7706312, 7731720, 7731726 and 191 more]; MAP2K2 [PMID 7565670, 7565795, 7706312, 7731720, 7760801, 7760835 and 136 more].
BRAF controls phosphorylation of BAD [PMID 10558990, 10611223, 10926925, 10976111, 11020382, 11085518 and 137 more]; EEF1A1 [PMID 21712546, 22378069, 23911959, 27251275]; EEF1A2 [PMID 21712546, 22378069, 23911959, 27251275]; MAP2K1 [PMID 1330321, 7706312, 7731720, 7731726, 7760835, 7898932 and 151 more]; MAP2K2 [PMID 7706312, 7731720, 7760835, 7898932, 8223433, 8607979 and 93 more]; NANOG [PMID 30595535]; SLC9A1 [PMID 25578862, 27555478]; TTK [PMID 17804818, 18083840, 18545697, 18669648, 18691976, 19276368 and 30 more].
BRAF has its phosphorylation controlled by AKT1 [PMID 10869359, 11293329, 14688280, 17192257, 18220336, 18451171 and 16 more]; AKT3 [PMID 10869359, 11293329, 14688280, 17192257, 18220336, 18451171 and 16 more]; MAPK1 [PMID 8621729, 14654779, 15302935, 15664191, 16508002, 16964243 and 22 more]; MAPK3 [PMID 8621729, 14654779, 15302935, 15664191, 16508002, 16964243 and 28 more]; PAK1 [PMID 15710605, 16803888, 17192257, 18452278, 18669648, 19050761 and 27 more]; PRKAA1 [PMID 10660530, 14688280, 15302935, 17192257, 18669648, 18691976 and 33 more].
BRAF has its state changed by AKT1 [PMID 10869359, 11293329, 14688280, 17192257, 18220336, 18451171 and 16 more]; AKT3 [PMID 10869359, 11293329, 14688280, 17192257, 18220336, 18451171 and 16 more]; MAPK1 [PMID 8621729, 11698404, 14654779, 15302935, 15664191, 16508002 and 24 more]; MAPK3 [PMID 8621729, 11698404, 14654779, 15302935, 15664191, 16508002 and 30 more].